MNXR96844: Core oligosaccharide lipid A transport via ABC system (periplasm)

Reaction: H(+) [side 1] + ADP [side 1] + Core oligosaccharide lipid A [side 2] + phosphate [side 1] = ATP [side 1] + Core oligosaccharide lipid A [side 1] + H2O [side 1]
Mass and charge balanced. Transport between compartments.
Compounds:
- H(+) (MNXM1; mnx:PROTON), H, charge 1, SMILES [H+]
- ADP (MNXM40333; chebi:456216), C10H12N5O10P2, charge -3, SMILES NC1=NC=NC2=C1N=CN2[C@@H]1O[C@H](COP(=O)([O-])OP(=O)([O-])[O-])[C@@H](O)[C@H]1O
- Core oligosaccharide lipid A (MNXM47647; biggM:colipa), C176H307N2O100P4, charge -7, SMILES CCCCCCCCCCCCCC(=O)OC(CCCCCCCCCCC)CC(=O)OC1C(NC(=O)CC(CCCCCCCCCCC)OC(=O)CCCCCCCCCCC)C(OCC2OC(OP(=O)([O-])O)C(NC(=O)CC(O)CCCCCCCCCCC)C(OC(=O)CC(O)CCCCCCCCCCC)C2O)OC(COC2(C(=O)[O-])CC(OC3(C(=O)[O-])CC(OC4(C(=O)[O-])CC(O)C(O)C(C(O)CO)O4)C(OC4OC(C)C(O)C(O)C4O)C(C(O)CO)O3)C(OC3OC(C(O)CO)C(OP(=O)([O-])O)C(OC4OC(C(O)COC5OC(C(O)CO)C(O)C(O)C5O)C(OP(=O)([O-])O)C(OC5OC(COC6OC(CO)C(O)C(O)C6O)C(O)C(OC6OC(CO)C(O)C(O)C6OC6OC(COC7OC(C(O)CO)C(O)C(O)C7O)C(O)C(O)C6O)C5O)C4O)C3O)C(C(O)CO)O2)C1OP(=O)([O-])O
- phosphate (MNXM9; chebi:43474), HO4P, charge -2, SMILES [H]OP(=O)([O-])[O-]
- ATP (MNXM3; chebi:30616), C10H12N5O13P3, charge -4, SMILES NC1=NC=NC2=C1N=CN2[C@@H]1O[C@H](COP(=O)([O-])OP(=O)([O-])OP(=O)([O-])[O-])[C@@H](O)[C@H]1O
- H2O (WATER; mnx:WATER), H2O, charge 0, SMILES [H]O[H]

The same reaction in each source database:
- BiGG COLIPAabcpp (Core oligosaccharide lipid A transport via ABC system (periplasm)): ADP C10H12N5O10P2 [cytosol] + H+ [cytosol] + Phosphate [cytosol] + Core oligosaccharide lipid A [periplasm] = ATP C10H12N5O13P3 [cytosol] + Core oligosaccharide lipid A [cytosol] + H2O H2O [cytosol]
- ModelSEED rxn08243 (core oligosaccharide lipid A transport via ABC system (periplasm); COLIPAabcpp; core oligosaccharide lipid A transport via ABC system): H2O [inside] + ATP [inside] + core oligosaccharide lipid A [inside] = ADP [inside] + Phosphate [inside] + H+ [inside] + core oligosaccharide lipid A [outside]
